Reaction: H(+) (MNXM1) + 3,4-dihydroxybenzenesulfonate (MNXM6080) + O2 (MNXM735438) = 3-Sulfomuconate (MNXM5530)
Mass and charge balanced.
Compounds:
- H(+) (MNXM1; mnx:PROTON), H, charge 1, SMILES [H+]
- 3,4-dihydroxybenzenesulfonate (MNXM6080; chebi:20478), C6H5O5S, charge -1, SMILES O=S(=O)([O-])C1=CC(O)=C(O)C=C1
- O2 (MNXM735438; chebi:15379), O2, charge 0, SMILES O=O
- 3-Sulfomuconate (MNXM5530; keggC:C06675), C6H6O7S, charge 0, SMILES O=C(O)/C=C\C(=C/C(=O)O)S(=O)(=O)O

The same reaction in each source database:
- KEGG: 4-Sulfocatechol + Oxygen <=> 3-Sulfomuconate
- MetaCyc: 4-sulfocatechol + dioxygen => 2 H+ + 3-sulfomuconate
- ModelSEED: O2 + 4-Sulfocatechol = 2 H+ + 3-Sulfomuconate

Names: R05278; protocatechuate 3,4-dioxygenase
EC numbers: 1.13.11.-; 1.13.11.3 (protocatechuate 3,4-dioxygenase)
Source identifiers: KEGG R05278, MetaCyc RXN-9731, ModelSEED rxn03590
MetaNetX MNXR109450
